# integrin, beta 7 subunit
Class: catalytic receptor
Family: Integrins
Genes: human ITGB7; mouse Itgb7; rat Itgb7

Ligands:
etrolizumab (antibody, binding, selective; human; PMID 21232034)